A mathematical model

388. I_from_SpinyDistDend_to_adjacent_dendrite: ion_Extracellular [Extracellular] <=> ion_adjacent_dendrite [adjacent dendrite]
   rate = 0.0
   with carrierValence = 0 1
   in AM
389. Khh_IO6spM: K_Extracellular [Extracellular] <=> K_IO6sp [IO6sp]
   modifier: mKhh_IO6spM [IO6spM]
   rate = 0.0
   with carrierValence = 1 1, gKhh = (gKhhmaxIO6sp * (mKhh_IO6spM ^ 4.0)) nS.um-2, gKhhmaxIO6sp = 0.00773639 1.0E-45 A2.m4.s3.item-4.kg-1
   in IO6spM
390. drive_pump_IO5spM: Ca_shell_Extracellular [Extracellular] <=> Ca_shell_IO5sp [IO5sp]
   rate = (IO5sp * pumpon * drive_pump / IO5spM)
   with drive_pump = - (Ca_shell_IO5sp * kt / (Ca_shell_IO5sp + kd)) uM.s-1, pumpon = 1 1
   in IO5spM
391. CaE_adjden: Ca_Extracellular [Extracellular] <=> Ca_adjacent_dendrite [adjacent dendrite]
   modifiers: mCaE_AM [AM], hCaE_AM [AM]
   rate = 0.0
   with carrierValence = 2 1, gCaE = (gCaEmax * mCaE_AM * hCaE_AM) nS.um-2
   in AM
392. Leak_smoothdistdenshort: ion_Extracellular [Extracellular] <=> ion_smooth_distal_dendrite_short [smooth distal dendrite short]
   rate = 0.0
   with carrierValence = 0 1
   in smDshortM
393. CaE_IO3spM: Ca_Extracellular [Extracellular] <=> Ca_IO3sp [IO3sp]
   modifiers: mCaE_IO3spM [IO3spM], hCaE_IO3spM [IO3spM]
   rate = 0.0
   with carrierValence = 2 1, gCaE = (gCaEmaxIO3sp * mCaE_IO3spM * hCaE_IO3spM) nS.um-2
   in IO3spM
394. KM_spinydistden: K_Extracellular [Extracellular] <=> K_spiny_distal_dendrite [spiny distal dendrite]
   modifier: mKM_spDM [spDM]
   rate = 0.0
   with carrierValence = 1 1, gKM = (gKMmax * mKM_spDM) nS.um-2
   in spDM
395. KC3_IO6spM: K_Extracellular [Extracellular] <=> K_IO6sp [IO6sp]
   modifiers: mKC3_IO6spM [IO6spM], zKC3_IO6spM [IO6spM]
   rate = 0.0
   with carrierValence = 1 1, gKC3 = (gKC3maxIO6sp * mKC3_IO6spM * (zKC3_IO6spM ^ 2.0)) nS.um-2, gKC3maxIO6sp = 0.773639 1.0E-33 A2.m2.s3.item-3.kg-1
   in IO6spM
396. CaT_spinydistden: Ca_Extracellular [Extracellular] <=> Ca_spiny_distal_dendrite [spiny distal dendrite]
   modifiers: mCaT_spDM [spDM], hCaT_spDM [spDM]
   rate = 0.0
   with carrierValence = 2 1, gCaT = (gCaTmax * mCaT_spDM * hCaT_spDM) 1
   in spDM
397. I_from_IO3sm_to_IO3sp: ion_Extracellular [Extracellular] <=> ion_IO3sp [IO3sp]
   rate = 0.0
   with carrierValence = 0 1
   in IO3spM
398. KA_spinydistden: K_Extracellular [Extracellular] <=> K_spiny_distal_dendrite [spiny distal dendrite]
   modifiers: mKA_spDM [spDM], hKA_spDM [spDM]
   rate = 0.0
   with carrierValence = 1 1, gKA = (gKAmax * (mKA_spDM ^ 4.0) * hKA_spDM) nS.um-2
   in spDM
399. KC3_maindend: K_Extracellular [Extracellular] <=> K_main_dendrite [main dendrite]
   modifiers: mKC3_MM [MM], zKC3_MM [MM]
   rate = 0.0
   with carrierValence = 1 1, gKC3 = (gKC3max * mKC3_MM * (zKC3_MM ^ 2.0)) nS.um-2
   in MM
400. Leak_IO5spM: ion_Extracellular [Extracellular] <=> ion_IO5sp [IO5sp]
   rate = 0.0
   with carrierValence = 0 1, gLIO5sp = 0.00257442 nS.um-2
   in IO5spM
401. CaT_spine: Ca_Extracellular [Extracellular] <=> Ca_spine [spine]
   modifiers: mCaT_SM [SM], hCaT_SM [SM]
   rate = 0.0
   with carrierValence = 2 1, gCaT = (gCaTmax * mCaT_SM * hCaT_SM) 1
   in SM
402. KD_spinydistden: K_Extracellular [Extracellular] <=> K_spiny_distal_dendrite [spiny distal dendrite]
   modifiers: mKD_spDM [spDM], hKD_spDM [spDM]
   rate = 0.0
   with carrierValence = 1 1, gKD = (gKDmax * mKD_spDM * hKD_spDM) nS.um-2
   in spDM
403. KA_soma: K_Extracellular [Extracellular] <=> K_soma [soma]
   modifiers: mKA_PM [PM], hKA_PM [PM]
   rate = 0.0
   with carrierValence = 1 1, gKA = (gKAmaxsoma * (mKA_PM ^ 4.0) * hKA_PM) nS.um-2, gKAmaxsoma = 0.15 1.0E-57 A2.m6.s3.item-5.kg-1
   in PM
404. Khh_IO2smM: K_Extracellular [Extracellular] <=> K_IO2sm [IO2sm]
   modifier: mKhh_IO2smM [IO2smM]
   rate = 0.0
   with carrierValence = 1 1, gKhh = (gKhhmaxIO2sm * (mKhh_IO2smM ^ 4.0)) nS.um-2, gKhhmaxIO2sm = 0.00548327 1.0E-45 A2.m4.s3.item-4.kg-1
   in IO2smM
405. Khh_IO2spM: K_Extracellular [Extracellular] <=> K_IO2sp [IO2sp]
   modifier: mKhh_IO2spM [IO2spM]
   rate = 0.0
   with carrierValence = 1 1, gKhh = (gKhhmaxIO2sp * (mKhh_IO2spM ^ 4.0)) nS.um-2, gKhhmaxIO2sp = 0.026038 1.0E-45 A2.m4.s3.item-4.kg-1
   in IO2spM
406. CaE_IO4spM: Ca_Extracellular [Extracellular] <=> Ca_IO4sp [IO4sp]
   modifiers: mCaE_IO4spM [IO4spM], hCaE_IO4spM [IO4spM]
   rate = 0.0
   with carrierValence = 2 1, gCaE = (gCaEmaxIO4sp * mCaE_IO4spM * hCaE_IO4spM) nS.um-2
   in IO4spM
407. K23_spinydistden: K_Extracellular [Extracellular] <=> K_spiny_distal_dendrite [spiny distal dendrite]
   modifiers: mK23_spDM [spDM], zK23_spDM [spDM]
   rate = 0.0
   with carrierValence = 1 1, gK23 = (gK23max * mK23_spDM * (zK23_spDM ^ 2.0)) nS.um-2
   in spDM
408. KM_IO3smM: K_Extracellular [Extracellular] <=> K_IO3sm [IO3sm]
   modifier: mKM_IO3smM [IO3smM]
   rate = 0.0
   with carrierValence = 1 1, gKM = (gKMmaxIO3sm * mKM_IO3smM) nS.um-2, gKMmaxIO3sm = 6.44709e-05 1.0E-9 A2.s3.item-1.kg-1.m-2
   in IO3smM
409. KA_IO3spM: K_Extracellular [Extracellular] <=> K_IO3sp [IO3sp]
   modifiers: mKA_IO3spM [IO3spM], hKA_IO3spM [IO3spM]
   rate = 0.0
   with carrierValence = 1 1, gKA = (gKAmaxIO3sp * (mKA_IO3spM ^ 4.0) * hKA_IO3spM) nS.um-2, gKAmaxIO3sp = 1.68799 1.0E-57 A2.m6.s3.item-5.kg-1
   in IO3spM
410. KM_IO2spM: K_Extracellular [Extracellular] <=> K_IO2sp [IO2sp]
   modifier: mKM_IO2spM [IO2spM]
   rate = 0.0
   with carrierValence = 1 1, gKM = (gKMmaxIO2sp * mKM_IO2spM) nS.um-2, gKMmaxIO2sp = 0.000433967 1.0E-9 A2.s3.item-1.kg-1.m-2
   in IO2spM
411. CaE_IO2smM: Ca_Extracellular [Extracellular] <=> Ca_IO2sm [IO2sm]
   modifiers: mCaE_IO2smM [IO2smM], hCaE_IO2smM [IO2smM]
   rate = 0.0
   with carrierValence = 2 1, gCaE = (gCaEmaxIO2sm * mCaE_IO2smM * hCaE_IO2smM) nS.um-2
   in IO2smM
412. Leak_IO2spM: ion_Extracellular [Extracellular] <=> ion_IO2sp [IO2sp]
   rate = 0.0
   with carrierValence = 0 1, gLIO2sp = 0.0091133 nS.um-2
   in IO2spM
413. KM_soma: K_Extracellular [Extracellular] <=> K_soma [soma]
   modifier: mKM_PM [PM]
   rate = 0.0
   with carrierValence = 1 1, gKM = (gKMmaxsoma * mKM_PM) nS.um-2, gKMmaxsoma = 0.0004 1.0E-9 A2.s3.item-1.kg-1.m-2
   in PM
414. CaT_IO2smM: Ca_Extracellular [Extracellular] <=> Ca_IO2sm [IO2sm]
   modifiers: mCaT_IO2smM [IO2smM], hCaT_IO2smM [IO2smM]
   rate = 0.0
   with carrierValence = 2 1, gCaT = (gCaTmaxIO2sm * mCaT_IO2smM * hCaT_IO2smM) 1
   in IO2smM
415. I_from_BranchIO1sm_to_IO1sp: ion_Extracellular [Extracellular] <=> ion_IO1sp [IO1sp]
   rate = 0.0
   with carrierValence = 0 1
   in IO1spM
416. I_from_BranchIO1sm_to_IO2sm: ion_Extracellular [Extracellular] <=> ion_IO2sm [IO2sm]
   rate = 0.0
   with carrierValence = 0 1
   in IO2smM
417. KA_adjden: K_Extracellular [Extracellular] <=> K_adjacent_dendrite [adjacent dendrite]
   modifiers: mKA_AM [AM], hKA_AM [AM]
   rate = 0.0
   with carrierValence = 1 1, gKA = (gKAmax * (mKA_AM ^ 4.0) * hKA_AM) nS.um-2
   in AM
418. drive_channel_IO3smM: Ca_shell_Extracellular [Extracellular] <=> Ca_shell_IO3sm [IO3sm]
   modifiers: mCaT_IO3smM [IO3smM], hCaT_IO3smM [IO3smM], mCaP2_IO3smM [IO3smM], mCaE_IO3smM [IO3smM], hCaE_IO3smM [IO3smM]
   rate = ((drive_channel > 0.0) * IO3sm * drive_channel / IO3smM)
   with drive_channel = (icaadjust * Ica_IO3smM / (2.0 * _F_nmol_ * depth)) 1000 mol.m-3.s-1, Ica_IO3smM = ((gCaP2 * (VCaP2 - Voltage_IO3smM)) + (gCaT * (VCaT - Voltage_IO3smM)) + (gCaE * (VCaE - Voltage_IO3smM))), icaadjust = 1.55109, gCaT = (gCaTmaxIO3sm * mCaT_IO3smM * hCaT_IO3smM) nS.um-2, gCaP2 = (gCaP2maxIO3sm * mCaP2_IO3smM) nS.um-2, gCaE = (gCaEmaxIO3sm * mCaE_IO3smM * hCaE_IO3smM) nS.um-2
   in IO3smM
419. drive_pump_IO3spM: Ca_shell_Extracellular [Extracellular] <=> Ca_shell_IO3sp [IO3sp]
   rate = (IO3sp * pumpon * drive_pump / IO3spM)
   with drive_pump = - (Ca_shell_IO3sp * kt / (Ca_shell_IO3sp + kd)) uM.s-1, pumpon = 1 1
   in IO3spM
420. KD_IO5spM: K_Extracellular [Extracellular] <=> K_IO5sp [IO5sp]
   modifiers: mKD_IO5spM [IO5spM], hKD_IO5spM [IO5spM]
   rate = 0.0
   with carrierValence = 1 1, gKD = (gKDmaxIO5sp * mKD_IO5spM * hKD_IO5spM) nS.um-2, gKDmaxIO5sp = 1.10332 A2.s3.item-2.kg-1
   in IO5spM
421. Leak_IO4spM: ion_Extracellular [Extracellular] <=> ion_IO4sp [IO4sp]
   rate = 0.0
   with carrierValence = 0 1, gLIO4sp = 0.00592617 nS.um-2
   in IO4spM
422. CaP2_IO2spM: Ca_Extracellular [Extracellular] <=> Ca_IO2sp [IO2sp]
   modifier: mCaP2_IO2spM [IO2spM]
   rate = 0.0
   with carrierValence = 2 1, gCaP2 = (gCaP2maxIO2sp * mCaP2_IO2spM) nS.um-2
   in IO2spM
423. drive_channel_MM: Ca_shell_Extracellular [Extracellular] <=> Ca_shell_main_dendrite [main dendrite]
   modifiers: mCaT_MM [MM], hCaT_MM [MM], mCaP2_MM [MM], mCaE_MM [MM], hCaE_MM [MM]
   rate = ((drive_channel > 0.0) * main_dendrite * drive_channel / MM)
   with drive_channel = (Ica_MM / (2.0 * _F_nmol_ * depth)) 1000 mol.m-3.s-1, Ica_MM = ((gCaP2 * (VCaP2 - Voltage_MM)) + (gCaT * (VCaT - Voltage_MM)) + (gCaE * (VCaE - Voltage_MM))), gCaT = (gCaTmax * mCaT_MM * hCaT_MM) nS.um-2, gCaP2 = (gCaP2max * mCaP2_MM) nS.um-2, gCaE = (gCaEmax * mCaE_MM * hCaE_MM) nS.um-2
   in MM
424. Khh_smoothdistdenshort: K_Extracellular [Extracellular] <=> K_smooth_distal_dendrite_short [smooth distal dendrite short]
   modifier: mKhh_smDshortM [smDshortM]
   rate = 0.0
   with carrierValence = 1 1, gKhh = (gKhhmax * (mKhh_smDshortM ^ 4.0)) nS.um-2
   in smDshortM
425. Khh_IO4spM: K_Extracellular [Extracellular] <=> K_IO4sp [IO4sp]
   modifier: mKhh_IO4spM [IO4spM]
   rate = 0.0
   with carrierValence = 1 1, gKhh = (gKhhmaxIO4sp * (mKhh_IO4spM ^ 4.0)) nS.um-2, gKhhmaxIO4sp = 0.0169319 1.0E-45 A2.m4.s3.item-4.kg-1
   in IO4spM
426. drive_pump_smDshortM: Ca_shell_Extracellular [Extracellular] <=> Ca_shell_smooth_distal_dendrite_short [smooth distal dendrite short]
   rate = (smooth_distal_dendrite_short * pumpon * drive_pump / smDshortM)
   with drive_pump = - (Ca_shell_smooth_distal_dendrite_short * kt / (Ca_shell_smooth_distal_dendrite_short + kd)) uM.s-1, pumpon = 1 1
   in smDshortM
427. KA_IO4smM: K_Extracellular [Extracellular] <=> K_IO4sm [IO4sm]
   modifiers: mKA_IO4smM [IO4smM], hKA_IO4smM [IO4smM]
   rate = 0.0
   with carrierValence = 1 1, gKA = (gKAmaxIO4sm * (mKA_IO4smM ^ 4.0) * hKA_IO4smM) nS.um-2, gKAmaxIO4sm = 0.675232 1.0E-57 A2.m6.s3.item-5.kg-1
   in IO4smM
428. CaE_IO1spM: Ca_Extracellular [Extracellular] <=> Ca_IO1sp [IO1sp]
   modifiers: mCaE_IO1spM [IO1spM], hCaE_IO1spM [IO1spM]
   rate = 0.0
   with carrierValence = 2 1, gCaE = (gCaEmaxIO1sp * mCaE_IO1spM * hCaE_IO1spM) nS.um-2
   in IO1spM
429. KM_IO2smM: K_Extracellular [Extracellular] <=> K_IO2sm [IO2sm]
   modifier: mKM_IO2smM [IO2smM]
   rate = 0.0
   with carrierValence = 1 1, gKM = (gKMmaxIO2sm * mKM_IO2smM) nS.um-2, gKMmaxIO2sm = 9.13879e-05 1.0E-9 A2.s3.item-1.kg-1.m-2
   in IO2smM
430. Leak_adjden: ion_Extracellular [Extracellular] <=> ion_adjacent_dendrite [adjacent dendrite]
   rate = 0.0
   with carrierValence = 0 1
   in AM
431. K23_smoothdistdenlong: K_Extracellular [Extracellular] <=> K_smooth_distal_dendrite_long [smooth distal dendrite long]
   modifiers: mK23_smDlongM [smDlongM], zK23_smDlongM [smDlongM]
   rate = 0.0
   with carrierValence = 1 1, gK23 = (gK23max * mK23_smDlongM * (zK23_smDlongM ^ 2.0)) nS.um-2
   in smDlongM
432. KD_IO3spM: K_Extracellular [Extracellular] <=> K_IO3sp [IO3sp]
   modifiers: mKD_IO3spM [IO3spM], hKD_IO3spM [IO3spM]
   rate = 0.0
   with carrierValence = 1 1, gKD = (gKDmaxIO3sp * mKD_IO3spM * hKD_IO3spM) nS.um-2, gKDmaxIO3sp = 1.89899 1.0E-21 A2.s3.item-2.kg-1
   in IO3spM
433. Leak_spinydistden: ion_Extracellular [Extracellular] <=> ion_spiny_distal_dendrite [spiny distal dendrite]
   rate = 0.0
   with carrierValence = 0 1
   in spDM
434. I_from_IO4sm_to_IO4sp: ion_Extracellular [Extracellular] <=> ion_IO4sp [IO4sp]
   rate = 0.0
   with carrierValence = 0 1
   in IO4spM
435. drive_channel_IO5spM: Ca_shell_Extracellular [Extracellular] <=> Ca_shell_IO5sp [IO5sp]
   modifiers: mCaT_IO5spM [IO5spM], hCaT_IO5spM [IO5spM], mCaP2_IO5spM [IO5spM], mCaE_IO5spM [IO5spM], hCaE_IO5spM [IO5spM]
   rate = ((drive_channel > 0.0) * IO5sp * drive_channel / IO5spM)
   with drive_channel = (icaadjust * Ica_IO5spM / (2.0 * _F_nmol_ * depth)) 1000 mol.m-3.s-1, Ica_IO5spM = ((gCaP2 * (VCaP2 - Voltage_IO5spM)) + (gCaT * (VCaT - Voltage_IO5spM)) + (gCaE * (VCaE - Voltage_IO5spM))), icaadjust = 0.815717, gCaT = (gCaTmaxIO5sp * mCaT_IO5spM * hCaT_IO5spM), gCaP2 = (gCaP2maxIO5sp * mCaP2_IO5spM), gCaE = (gCaEmaxIO5sp * mCaE_IO5spM * hCaE_IO5spM)
   in IO5spM
436. I_from_IO4sp_to_IO4sm: ion_Extracellular [Extracellular] <=> ion_IO4sm [IO4sm]
   rate = 0.0
   with carrierValence = 0 1
   in IO4smM
437. K23_adjden: K_Extracellular [Extracellular] <=> K_adjacent_dendrite [adjacent dendrite]
   modifiers: mK23_AM [AM], zK23_AM [AM]
   rate = 0.0
   with carrierValence = 1 1, gK23 = (gK23max * mK23_AM * (zK23_AM ^ 2.0)) nS.um-2
   in AM
438. drive_pump_IO4spM: Ca_shell_Extracellular [Extracellular] <=> Ca_shell_IO4sp [IO4sp]
   rate = (IO4sp * pumpon * drive_pump / IO4spM)
   with drive_pump = - (Ca_shell_IO4sp * kt / (Ca_shell_IO4sp + kd)) uM.s-1, pumpon = 1 1
   in IO4spM
439. KD_IO6spM: K_Extracellular [Extracellular] <=> K_IO6sp [IO6sp]
   modifiers: mKD_IO6spM [IO6spM], hKD_IO6spM [IO6spM]
   rate = 0.0
   with carrierValence = 1 1, gKD = (gKDmaxIO6sp * mKD_IO6spM * hKD_IO6spM) nS.um-2, gKDmaxIO6sp = 1.16046 1.0E-21 A2.s3.item-2.kg-1
   in IO6spM
440. CaP2_soma: Ca_Extracellular [Extracellular] <=> Ca_soma [soma]
   modifier: mCaP2_PM [PM]
   rate = 0.0
   with carrierValence = 2 1, gCaP2 = (gCaP2maxsoma * mCaP2_PM) nS.um-2
   in PM
441. CaT_IO3spM: Ca_Extracellular [Extracellular] <=> Ca_IO3sp [IO3sp]
   modifiers: mCaT_IO3spM [IO3spM], hCaT_IO3spM [IO3spM]
   rate = 0.0
   with carrierValence = 2 1, gCaT = (gCaTmaxIO3sp * mCaT_IO3spM * hCaT_IO3spM) 1
   in IO3spM
442. Kh_soma: K_Extracellular [Extracellular] <=> K_soma [soma]
   modifier: mKh_PM [PM]
   rate = 0.0
   with carrierValence = 1 1, VKh = -30 mV, gKh = (gKhmax * mKh_PM) nS.um-2, gKhmax = 0.005 1.0E-9 A2.s3.item-1.kg-1.m-2
   in PM
443. K23_smoothdistdenshort: K_Extracellular [Extracellular] <=> K_smooth_distal_dendrite_short [smooth distal dendrite short]
   modifiers: mK23_smDshortM [smDshortM], zK23_smDshortM [smDshortM]
   rate = 0.0
   with carrierValence = 1 1, gK23 = (gK23max * mK23_smDshortM * (zK23_smDshortM ^ 2.0)) nS.um-2
   in smDshortM
444. SERCA_flux: Ca_spine [spine] <=> Ca_ER_spine [ER_spine]
   modifier: ERDensity [ER_SM] (raises the rate)
   rate = (spineBiochemon * ERDensity_ER_SM * vP * Ca_spine * Ca_spine / ((kP * kP) + (Ca_spine * Ca_spine)))
   with kP = 0.27, vP = 3.75 uM.um3.molecules-1.s-1
   in ER_SM
445. Khh_IO3smM: K_Extracellular [Extracellular] <=> K_IO3sm [IO3sm]
   modifier: mKhh_IO3smM [IO3smM]
   rate = 0.0
   with carrierValence = 1 1, gKhh = (gKhhmaxIO3sm * (mKhh_IO3smM ^ 4.0)) nS.um-2, gKhhmaxIO3sm = 0.00386825 1.0E-45 A2.m4.s3.item-4.kg-1
   in IO3smM
446. Leak_IO3smM: ion_Extracellular [Extracellular] <=> ion_IO3sm [IO3sm]
   rate = 0.0
   with carrierValence = 0 1, gLIO3sm = 0.00135389 nS.um-2
   in IO3smM
447. KA_IO4spM: K_Extracellular [Extracellular] <=> K_IO4sp [IO4sp]
   modifiers: mKA_IO4spM [IO4spM], hKA_IO4spM [IO4spM]
   rate = 0.0
   with carrierValence = 1 1, gKA = (gKAmaxIO4sp * (mKA_IO4spM ^ 4.0) * hKA_IO4spM) nS.um-2, gKAmaxIO4sp = 2.25759 1.0E-57 A2.m6.s3.item-5.kg-1
   in IO4spM
448. drive_pump_spDM: Ca_shell_Extracellular [Extracellular] <=> Ca_shell_spiny_distal_dendrite [spiny distal dendrite]
   rate = (spiny_distal_dendrite * pumpon * drive_pump / spDM)
   with drive_pump = - (Ca_shell_spiny_distal_dendrite * kt / (Ca_shell_spiny_distal_dendrite + kd)) uM.s-1, pumpon = 1 1
   in spDM
449. CaT_maindend: Ca_Extracellular [Extracellular] <=> Ca_main_dendrite [main dendrite]
   modifiers: mCaT_MM [MM], hCaT_MM [MM]
   rate = 0.0
   with carrierValence = 2 1, gCaT = (gCaTmax * mCaT_MM * hCaT_MM) 1
   in MM
450. KM_spine: K_Extracellular [Extracellular] <=> K_spine [spine]
   modifier: mKM_SM [SM]
   rate = 0.0
   with carrierValence = 1 1, gKM = (gKMmax * mKM_SM) nS.um-2
   in SM
451. Khh_maindend: K_Extracellular [Extracellular] <=> K_main_dendrite [main dendrite]
   modifier: mKhh_MM [MM]
   rate = 0.0
   with carrierValence = 1 1, gKhh = (gKhhmax * (mKhh_MM ^ 4.0)) nS.um-2
   in MM
452. KA_IO2spM: K_Extracellular [Extracellular] <=> K_IO2sp [IO2sp]
   modifiers: mKA_IO2spM [IO2spM], hKA_IO2spM [IO2spM]
   rate = 0.0
   with carrierValence = 1 1, gKA = (gKAmaxIO2sp * (mKA_IO2spM ^ 4.0) * hKA_IO2spM) nS.um-2, gKAmaxIO2sp = 3.47173 1.0E-57 A2.m6.s3.item-5.kg-1
   in IO2spM
453. KA_IO1spM: K_Extracellular [Extracellular] <=> K_IO1sp [IO1sp]
   modifiers: mKA_IO1spM [IO1spM], hKA_IO1spM [IO1spM]
   rate = 0.0
   with carrierValence = 1 1, gKA = (gKAmaxIO1sp * (mKA_IO1spM ^ 4.0) * hKA_IO1spM) nS.um-2, gKAmaxIO1sp = 4.22626 1.0E-57 A2.m6.s3.item-5.kg-1
   in IO1spM
454. CaE_maindend: Ca_Extracellular [Extracellular] <=> Ca_main_dendrite [main dendrite]
   modifiers: mCaE_MM [MM], hCaE_MM [MM]
   rate = 0.0
   with carrierValence = 2 1, gCaE = (gCaEmax * mCaE_MM * hCaE_MM) nS.um-2
   in MM
455. KD_IO3smM: K_Extracellular [Extracellular] <=> K_IO3sm [IO3sm]
   modifiers: mKD_IO3smM [IO3smM], hKD_IO3smM [IO3smM]
   rate = 0.0
   with carrierValence = 1 1, gKD = (gKDmaxIO3sm * mKD_IO3smM * hKD_IO3smM) nS.um-2, gKDmaxIO3sm = 0.580238 1.0E-21 A2.s3.item-2.kg-1
   in IO3smM
456. KC3_IO1smM: K_Extracellular [Extracellular] <=> K_IO1sm [IO1sm]
   modifiers: mKC3_IO1smM [IO1smM], zKC3_IO1smM [IO1smM]
   rate = 0.0
   with carrierValence = 1 1, gKC3 = (gKC3maxIO1sm * mKC3_IO1smM * (zKC3_IO1smM ^ 2.0)) nS.um-2, gKC3maxIO1sm = 0.631484 1.0E-33 A2.m2.s3.item-3.kg-1
   in IO1smM
457. drive_channel_IO4smM: Ca_shell_Extracellular [Extracellular] <=> Ca_shell_IO4sm [IO4sm]
   modifiers: mCaT_IO4smM [IO4smM], hCaT_IO4smM [IO4smM], mCaP2_IO4smM [IO4smM], mCaE_IO4smM [IO4smM], hCaE_IO4smM [IO4smM]
   rate = ((drive_channel > 0.0) * IO4sm * drive_channel / IO4smM)
   with drive_channel = (icaadjust * Ica_IO4smM / (2.0 * _F_nmol_ * depth)) 1000 mol.m-3.s-1, Ica_IO4smM = ((gCaP2 * (VCaP2 - Voltage_IO4smM)) + (gCaT * (VCaT - Voltage_IO4smM)) + (gCaE * (VCaE - Voltage_IO4smM))), icaadjust = 1.18478, gCaT = (gCaTmaxIO4sm * mCaT_IO4smM * hCaT_IO4smM), gCaP2 = (gCaP2maxIO4sm * mCaP2_IO4smM), gCaE = (gCaEmaxIO4sm * mCaE_IO4smM * hCaE_IO4smM)
   in IO4smM
458. KC3_adjden: K_Extracellular [Extracellular] <=> K_adjacent_dendrite [adjacent dendrite]
   modifiers: mKC3_AM [AM], zKC3_AM [AM]
   rate = 0.0
   with carrierValence = 1 1, gKC3 = (gKC3max * mKC3_AM * (zKC3_AM ^ 2.0)) nS.um-2
   in AM
459. drive_pump_MM: Ca_shell_Extracellular [Extracellular] <=> Ca_shell_main_dendrite [main dendrite]
   rate = (main_dendrite * pumpon * drive_pump / MM)
   with drive_pump = - (Ca_shell_main_dendrite * kt / (Ca_shell_main_dendrite + kd)) uM.s-1, pumpon = 1 1
   in MM
460. CaE_IO4smM: Ca_Extracellular [Extracellular] <=> Ca_IO4sm [IO4sm]
   modifiers: mCaE_IO4smM [IO4smM], hCaE_IO4smM [IO4smM]
   rate = 0.0
   with carrierValence = 2 1, gCaE = (gCaEmaxIO4sm * mCaE_IO4smM * hCaE_IO4smM) nS.um-2
   in IO4smM
461. CaP2_spinydistden: Ca_Extracellular [Extracellular] <=> Ca_spiny_distal_dendrite [spiny distal dendrite]
   modifier: mCaP2_spDM [spDM]
   rate = 0.0
   with carrierValence = 2 1, gCaP2 = (gCaP2max * mCaP2_spDM) nS.um-2
   in spDM
462. CaP2_spine: Ca_Extracellular [Extracellular] <=> Ca_spine [spine]
   modifier: mCaP2_SM [SM]
   rate = 0.0
   with carrierValence = 2 1, gCaP2 = (gCaP2max * mCaP2_SM) nS.um-2
   in SM
463. drive_channel_spDM: Ca_shell_Extracellular [Extracellular] <=> Ca_shell_spiny_distal_dendrite [spiny distal dendrite]
   modifiers: mCaT_spDM [spDM], hCaT_spDM [spDM], mCaP2_spDM [spDM], mCaE_spDM [spDM], hCaE_spDM [spDM]
   rate = ((drive_channel > 0.0) * spiny_distal_dendrite * drive_channel / spDM)
   with drive_channel = (Ica_spDM / (2.0 * _F_nmol_ * depth)) 1000 mol.m-3.s-1, Ica_spDM = ((gCaP2 * (VCaP2 - Voltage_spDM)) + (gCaT * (VCaT - Voltage_spDM)) + (gCaE * (VCaE - Voltage_spDM))), gCaT = (gCaTmax * mCaT_spDM * hCaT_spDM) nS.um-2, gCaP2 = (gCaP2max * mCaP2_spDM) nS.um-2, gCaE = (gCaEmax * mCaE_spDM * hCaE_spDM) nS.um-2
   in spDM
464. CaP2_IO2smM: Ca_Extracellular [Extracellular] <=> Ca_IO2sm [IO2sm]
   modifier: mCaP2_IO2smM [IO2smM]
   rate = 0.0
   with carrierValence = 2 1, gCaP2 = (gCaP2maxIO2sm * mCaP2_IO2smM) nS.um-2
   in IO2smM
465. CaP2_adjden: Ca_Extracellular [Extracellular] <=> Ca_adjacent_dendrite [adjacent dendrite]
   modifier: mCaP2_AM [AM]
   rate = 0.0
   with carrierValence = 2 1, gCaP2 = (gCaP2max * mCaP2_AM) nS.um-2
   in AM
466. I_from_IO3sm_and_smlong_to_smooth_distal_dendrite_short: ion_Extracellular [Extracellular] <=> ion_smooth_distal_dendrite_short [smooth distal dendrite short]
   rate = 0.0
   with carrierValence = 0 1
   in smDshortM
467. I_from_AdjDend_to_spine: ion_Extracellular [Extracellular] <=> ion_spine [spine]
   rate = 0.0
   with carrierValence = 0 1
   in SM
468. I_from_SmoothDistDendShort_to_IO3sm: ion_Extracellular [Extracellular] <=> ion_IO3sm [IO3sm]
   rate = 0.0
   with carrierValence = 0 1
   in IO3smM
469. CaE_smoothdistdenlong: Ca_Extracellular [Extracellular] <=> Ca_smooth_distal_dendrite_long [smooth distal dendrite long]
   modifiers: mCaE_smDlongM [smDlongM], hCaE_smDlongM [smDlongM]
   rate = 0.0
   with carrierValence = 2 1, gCaE = (gCaEmax * mCaE_smDlongM * hCaE_smDlongM) nS.um-2
   in smDlongM
470. CaT_IO1spM: Ca_Extracellular [Extracellular] <=> Ca_IO1sp [IO1sp]
   modifiers: mCaT_IO1spM [IO1spM], hCaT_IO1spM [IO1spM]
   rate = 0.0
   with carrierValence = 2 1, gCaT = (gCaTmaxIO1sp * mCaT_IO1spM * hCaT_IO1spM) 1
   in IO1spM
471. drive_channel_IO3spM: Ca_shell_Extracellular [Extracellular] <=> Ca_shell_IO3sp [IO3sp]
   modifiers: mCaT_IO3spM [IO3spM], hCaT_IO3spM [IO3spM], mCaP2_IO3spM [IO3spM], mCaE_IO3spM [IO3spM], hCaE_IO3spM [IO3spM]
   rate = ((drive_channel > 0.0) * IO3sp * drive_channel / IO3spM)
   with drive_channel = (icaadjust * Ica_IO3spM / (2.0 * _F_nmol_ * depth)) 1000 mol.m-3.s-1, Ica_IO3spM = ((gCaP2 * (VCaP2 - Voltage_IO3spM)) + (gCaT * (VCaT - Voltage_IO3spM)) + (gCaE * (VCaE - Voltage_IO3spM))), icaadjust = 0.473937, gCaT = (gCaTmaxIO3sp * mCaT_IO3spM * hCaT_IO3spM), gCaP2 = (gCaP2maxIO3sp * mCaP2_IO3spM), gCaE = (gCaEmaxIO3sp * mCaE_IO3spM * hCaE_IO3spM)
   in IO3spM
472. Leak_IO2smM: ion_Extracellular [Extracellular] <=> ion_IO2sm [IO2sm]
   rate = 0.0
   with carrierValence = 0 1, gLIO2sm = 0.00191915 nS.um-2
   in IO2smM
473. CaE_IO3smM: Ca_Extracellular [Extracellular] <=> Ca_IO3sm [IO3sm]
   modifiers: mCaE_IO3smM [IO3smM], hCaE_IO3smM [IO3smM]
   rate = 0.0
   with carrierValence = 2 1, gCaE = (gCaEmaxIO3sm * mCaE_IO3smM * hCaE_IO3smM) nS.um-2
   in IO3smM
474. KA_IO6spM: K_Extracellular [Extracellular] <=> K_IO6sp [IO6sp]
   modifiers: mKA_IO6spM [IO6spM], hKA_IO6spM [IO6spM]
   rate = 0.0
   with carrierValence = 1 1, gKA = (gKAmaxIO6sp * (mKA_IO6spM ^ 4.0) * hKA_IO6spM) nS.um-2, gKAmaxIO6sp = 1.03152 1.0E-57 A2.m6.s3.item-5.kg-1
   in IO6spM
475. SERCA_fluxD: Ca_adjacent_dendrite [adjacent dendrite] <=> Ca_ER_adjacent_dendrite [ER_adjacent dendrite]
   modifier: ERDensity_D_ER_AM [ER_AM] (raises the rate)
   rate = (biochemOn * ERDensity_D_ER_AM * vP * Ca_adjacent_dendrite * Ca_adjacent_dendrite / ((kP * kP) + (Ca_adjacent_dendrite * Ca_adjacent_dendrite)))
   with kP = 0.27, vP = 3.75 uM.um3.molecules-1.s-1
   in ER_AM
476. KC3_IO2smM: K_Extracellular [Extracellular] <=> K_IO2sm [IO2sm]
   modifiers: mKC3_IO2smM [IO2smM], zKC3_IO2smM [IO2smM]
   rate = 0.0
   with carrierValence = 1 1, gKC3 = (gKC3maxIO2sm * mKC3_IO2smM * (zKC3_IO2smM ^ 2.0)) nS.um-2, gKC3maxIO2sm = 0.548327 1.0E-33 A2.m2.s3.item-3.kg-1
   in IO2smM
477. KD_IO4smM: K_Extracellular [Extracellular] <=> K_IO4sm [IO4sm]
   modifiers: mKD_IO4smM [IO4smM], hKD_IO4smM [IO4smM]
   rate = 0.0
   with carrierValence = 1 1, gKD = (gKDmaxIO4sm * mKD_IO4smM * hKD_IO4smM) nS.um-2, gKDmaxIO4sm = 0.759636 1.0E-21 A2.s3.item-2.kg-1
   in IO4smM
478. drive_channel_IO4spM: Ca_shell_Extracellular [Extracellular] <=> Ca_shell_IO4sp [IO4sp]
   modifiers: mCaT_IO4spM [IO4spM], hCaT_IO4spM [IO4spM], mCaP2_IO4spM [IO4spM], mCaE_IO4spM [IO4spM], hCaE_IO4spM [IO4spM]
   rate = ((drive_channel > 0.0) * IO4sp * drive_channel / IO4spM)
   with drive_channel = (icaadjust * Ica_IO4spM / (2.0 * _F_nmol_ * depth)) 1000 mol.m-3.s-1, Ica_IO4spM = ((gCaP2 * (VCaP2 - Voltage_IO4spM)) + (gCaT * (VCaT - Voltage_IO4spM)) + (gCaE * (VCaE - Voltage_IO4spM))) pA.um-2, icaadjust = 0.35436, gCaT = (gCaTmaxIO4sp * mCaT_IO4spM * hCaT_IO4spM) nS.um-2, gCaP2 = (gCaP2maxIO4sp * mCaP2_IO4spM) nS.um-2, gCaE = (gCaEmaxIO4sp * mCaE_IO4spM * hCaE_IO4spM) nS.um-2
   in IO4spM
479. KC3_spinydistden: K_Extracellular [Extracellular] <=> K_spiny_distal_dendrite [spiny distal dendrite]
   modifiers: mKC3_spDM [spDM], zKC3_spDM [spDM]
   rate = 0.0
   with carrierValence = 1 1, gKC3 = (gKC3max * mKC3_spDM * (zKC3_spDM ^ 2.0)) nS.um-2
   in spDM
480. CaT_adjden: Ca_Extracellular [Extracellular] <=> Ca_adjacent_dendrite [adjacent dendrite]
   modifiers: mCaT_AM [AM], hCaT_AM [AM]
   rate = 0.0
   with carrierValence = 2 1, gCaT = (gCaTmax * mCaT_AM * hCaT_AM) 1
   in AM
481. drive_channel_IO6spM: Ca_shell_Extracellular [Extracellular] <=> Ca_shell_IO6sp [IO6sp]
   modifiers: mCaT_IO6spM [IO6spM], hCaT_IO6spM [IO6spM], mCaP2_IO6spM [IO6spM], mCaE_IO6spM [IO6spM], hCaE_IO6spM [IO6spM]
   rate = ((drive_channel > 0.0) * IO6sp * drive_channel / IO6spM)
   with drive_channel = (icaadjust * Ica_IO6spM / (2.0 * _F_nmol_ * depth)) 1000 mol.m-3.s-1, Ica_IO6spM = ((gCaP2 * (VCaP2 - Voltage_IO6spM)) + (gCaT * (VCaT - Voltage_IO6spM)) + (gCaE * (VCaE - Voltage_IO6spM))), icaadjust = 0.775556, gCaT = (gCaTmaxIO6sp * mCaT_IO6spM * hCaT_IO6spM), gCaP2 = (gCaP2maxIO6sp * mCaP2_IO6spM), gCaE = (gCaEmaxIO6sp * mCaE_IO6spM * hCaE_IO6spM)
   in IO6spM
482. I_from_Main_Dendrite_to_soma: ion_Extracellular [Extracellular] <=> ion_soma [soma]
   rate = 0.0
   with carrierValence = 0 1
   in PM
483. CF-induced Ca influx_spine: Ca_Extracellular [Extracellular] <=> Ca_spine [spine]
   rate = (spineBiochemon * Jch * (t > t1) * (t < t2) * (Ca_Extracellular - Ca_spine))
   with t2 = 0.105 s, t1 = 0.1 s
   in SM
484. K23_IO2smM: K_Extracellular [Extracellular] <=> K_IO2sm [IO2sm]
   modifiers: mK23_IO2smM [IO2smM], zK23_IO2smM [IO2smM]
   rate = 0.0
   with carrierValence = 1 1, gK23 = (gK23maxIO2sm * mK23_IO2smM * (zK23_IO2smM ^ 2.0)) nS.um-2
   in IO2smM
485. drive_pump_IO1spM: Ca_shell_Extracellular [Extracellular] <=> Ca_shell_IO1sp [IO1sp]
   rate = (IO1sp * pumpon * drive_pump / IO1spM)
   with drive_pump = - (Ca_shell_IO1sp * kt / (Ca_shell_IO1sp + kd)) uM.s-1, pumpon = 1 1
   in IO1spM
486. CaE_IO6spM: Ca_Extracellular [Extracellular] <=> Ca_IO6sp [IO6sp]
   modifiers: mCaE_IO6spM [IO6spM], hCaE_IO6spM [IO6spM]
   rate = 0.0
   with carrierValence = 2 1, gCaE = (gCaEmaxIO6sp * mCaE_IO6spM * hCaE_IO6spM) nS.um-2
   in IO6spM
487. KD_adjden: K_Extracellular [Extracellular] <=> K_adjacent_dendrite [adjacent dendrite]
   modifiers: mKD_AM [AM], hKD_AM [AM]
   rate = 0.0
   with carrierValence = 1 1, gKD = (gKDmax * mKD_AM * hKD_AM) nS.um-2
   in AM

This is Brown et al 2010 Purkinje MultiCompartmental Combined Biochem and Electrophysiol (Virtual Cell model).



cloned from '...................SherryAnn_Journal' owned by user anu
cloned from 'SherryAnn_Journal' owned by user Brown
This is the PPR Model, a simplified model of the cerebellar Purkinje neuron that combines electrophysiology with detailed biochemistry. This model accompanies the 2010 manuscript entitled "Virtual NEURON: a Strategy For Merged Biochemical and Electrophysiological Modeling" by Sherry-Ann Brown, Ion Moraru, James Schaff, and Leslie M. Loew.

The PPR model developed in NEURON can be accessed in ModelDb (http://senselab.med.yale.edu/ModelDb/) by searching for the authors. 

Compartment mapping to manuscript description in Figure 1b:

i - soma
ii - maindendite
iii - smoothdistaldendriteshort
iv - smoothdistaldendritelong
v - spinydistaldendrite
vi - adjacentdendrite
vii - spine
viii - IO1smoooth
ix - IO1spiny
x - IO2smooth
xi - IO2spiny
xii - IO3smooth
xiii - IO3spiny
xiv - IO4smooth
xv - IO4spiny
xvi - IO5spiny
xvii - IO6spiny (part 7 of 8)